EC 1.14.14.82: flavonoid 3'-monooxygenase (BRENDA) (part 1 of 3)
KEGG pathways: Biosynthesis of secondary metabolites; Flavone and flavonol biosynthesis; Flavonoid biosynthesis
MetaCyc pathways: flavonoid biosynthesis (in equisetum); flavonol biosynthesis; leucodelphinidin biosynthesis; leucopelargonidin and leucocyanidin biosynthesis; luteolin biosynthesis; syringetin biosynthesis; tricin biosynthesis

Protein:
- Matthiola incana, Columnea hybrida, Zea mays, Glandularia x hybrida, Petunia x hybrida, Torenia sp., Ipomoea nil, Ipomoea purpurea, Ipomoea tricolor, Chrysanthemum x morifolium, Glycine max, Ipomoea batatas, Dianthus caryophyllus, Sorghum bicolor, Gerbera hybrid cultivar, Fragaria x ananassa [Dangelmayr 1983, Stich 1988, Larson 1986, Stotz 1984, Brugliera 1999, Ueyama 2002, Hoshino 2003, Seo 2007, Nagamatsu 2009, Zhou 2012, Momose 2013, Mizuno 2014, Amor 2010, Schwinn 2014]
- carnation; Dianthus caryophyllus [Spribille 1982]
- cv. red cultivar Cabernet Sauvignon; Vitis vinifera [Castellarin 2006]
- different cultivars; Glycine max [Zabala 2003]
- enzyme present only in lines of organism with wild-type allele b+; Matthiola incana [Forkmann 1980]
- parsley; Petroselinum crispum [Hagmann 1983]
- snapdragon; Antirrhinum majus [Forkmann 1981]
- sweet orange; Citrus sinensis [Doostdar 1995]
- syn. Rechsteineria; Sinningia cardinalis [Stich 1987]
- two copies of the gene encoding the competing F3H enzyme are present in the grape genome, the second is transcriptionally silent; Vitis vinifera, Vitis vinifera PN40024 [Falginella 2010]
- A0A024CBC0 (Mengdie); Viola x wittrockiana [Li 2014]
- A0A0P0YJU0; Delphinium semibarbatum [Miyahara 2016]
- A0A0S2LLA9 (cv. Wuniuzao); Camellia sinensis [Zhou 2016]
- A1XBC6 (gene F3'H-1, two clones); Brassica napus [Xu 2007]
- C1J0N9; Tagetes erecta [Schwinn 2014]
- C5IGQ3, C5IGQ4, C5IGQ5 (C5IGQ3: gene MdF3'HI; gene MdF3'HI; C5IGQ4: gene MdF3'HIIa; gene MdF3'HIIa; C5IGQ5: gene MdF3'HIIb; gene MdF3'HIIb); Malus domestica [Han 2010]
- CYP75B1 (Q9SD85); Arabidopsis thaliana [Seitz 2006, Schoenbohm 2000, Schwinn 2014]
- CYP75B2 (Q9SBQ9); Petunia x hybrida [Seitz 2006]
- CYP75B3 (Q7G602), CYP75B4 (Q8LM92) (CYP75B3 (Q7G602): cDNA clones of CYP75B3 are isolated from the white rice, Iimi (IM), black rice, Heugnam (HN) and Heugjinju (HJJ), and red rice, Jeogjinju (JJJ) and Hongjinju (HoJJ). Three cDNA clones of CYP75B3 encoded proteins of 526 amino acids (CYP75B3-IM, CYP75B3-HN, and CYP75B3-JJJ). Amino acid sequence comparison reveals that CYP75B3-IM and CYP75B3-JJJ are identical to the registered sequence in UNIPROT database, but one amino acid is substituted in the CYP75B3-HN sequence at position 27. An additional substitution is observed in the CYP75B4-HJJ sequence at position 258. His27 of CYP75B3-HN is located at the N-terminal membrane anchor region; however, the other cytochrome P450-specific conserved regions, such as the oxygen binding pocket, the ExxR motif, and the heme binding domain, are identical among all of the isolated genes, while most of the substrate recognition sites are different between CYP75B3s. The Thr504 of each CYP75B3, known as functional determinant for the specific enzyme activity, is conserved; CYP75B4 (Q8LM92): cDNA clones of CYP75B4 are isolated from the white rice, Iimi (IM), black rice, Heugnam (HN) and Heugjinju (HJJ), and red rice, Jeogjinju (JJJ) and Hongjinju (HoJJ). Five cDNA clones of CYP75B4-encoded proteins of 535 amino acids (CYP75B4-IM, CYP75B4-HN, CYP75B4-HJJ, CYP75B4-JJJ, and CYP75B4-HoJJ). Amino acid sequence comparison reveal that CYP75B4-IM is identical to the registered sequence in UNIPROT, but an amino acid substitution at position 351 is shared by CYP75B4-HN and CYP75B4-HJJ from black rice and another substitution at positions seven is shared by CYP75B4-JJJ and CYP75B4-HoJJ from red rice. An additional substitution is observed in the CYP75B4-HJJ sequence at position 258. Val7 of CYP75B4-JJJ and CYP75B4-HoJJ are located at the N-terminal membrane anchor region; however, the other cytochrome P450-specific conserved regions, such as the oxygen binding pocket, the ExxR motif, and the heme binding domain, are identical among all of the isolated genes, while most of the substrate recognition sites are different between CYP75B4s. The Leu512 of each CYP75B4, known as functional determinant for the specific enzyme activity, is conserved. The other substitutions, His258 of CYP75B4-HJJ and Gln351 of CYP75B4-HN and CYP75B4-HJJ, are located out of the functional regions); Oryza sativa Japonica Group [Park 2016]
- D3IWE5, D3IWE6 (D3IWE5 i.e. allele 1, D3IWE6 i.e. allele 2); Dahlia pinnata [Schlangen 2010]
- F3'H (D5M8Q3); Epimedium sagittatum [Huang 2012]
- F3'H (E0D4W2); Antirrhinum kelloggii [Ishiguro 2012]
- F3'H (Q3C211), Q3C212, Q3C213, Q3C214 (F3'H (Q3C211): gene F3'h4; cv. Cabernet Sauvignon, gene F3'h4; Q3C212: gene F3'h3; cv. Cabernet Sauvignon, gene F3'h3; Q3C213: gene F3'h2; cv. Cabernet Sauvignon, gene F3'h2; Q3C214: gene F3'h1; cv. Cabernet Sauvignon, gene F3'h1); Vitis vinifera [Jeong 2006]
- F3'H3 (Q0Z7U7), F3'H2 (Q0Z7U8), F3'H1 (Q0Z7U9) (F3'H3 (Q0Z7U7): F3'H3; i.e. Sorghum vulgare, 3 genes F3'H1, F3'H2, and F3'H3; F3'H2 (Q0Z7U8): F3'H2; i.e. Sorghum vulgare, 3 genes F3'H1, F3'H2, and F3'H3; F3'H1 (Q0Z7U9): F3'H1; i.e. Sorghum vulgare, 3 genes F3'H1, F3'H2, and F3'H3); Sorghum bicolor [Shih 2006]
- F4YYF2; Cynara cardunculus var. scolymus [De Palma 2014]
- ght (Q8S9C6) (gene ght); Torenia hybrid cultivar [Seitz 2006]
- GtF3'H (Q59I68); Gentiana triflora [Seitz 2006]
- Magenta (Q767R1) (i.e. Pharbitis nil, cv. japanese morning glory); Ipomoea nil [Seitz 2006]
- pr1 (F6KZD5); Zea mays [Sharma 2012]
- Q0QLB3; Pilosella officinarum [Seitz 2006]
- Q2UYU6 (cv. Shiraz); Vitis vinifera [Bogs 2006]
- Q304R0 (cv. Bamba); Osteospermum hybrid cultivar [Seitz 2006]
- Q38L00; Gerbera hybrid cultivar [Seitz 2006, Seitz 2007]
- Q6QHJ9; Allium cepa [Seitz 2006]
- Q9FPM9; Pelargonium x hortorum [Seitz 2006]
- Q9FPN2; Matthiola incana [Seitz 2006]
- Q9FPN5 (line '01'); Callistephus chinensis [Seitz 2006]
- RpF3'H (A9ZMJ6); Rhododendron x pulchrum [Nakatsuka 2008]
- sf3'h1 (Q8W3Y5); Glycine max [Seitz 2006, Toda 2012]
- sf3'h1 (Q8W3Y5) (gene F3'h1); Glycine max [Toda 2005]
- SHT12 (Q93XJ2); Perilla frutescens, Perilla frutescens var. crispa [Kitada 2001, Fukushima 2015]
- SHT12 (Q93XJ2) (var. crispa); Perilla frutescens [Seitz 2006]
- SORBI_3004G200800 (C5XWH8); Sorghum bicolor, Sorghum bicolor M36001 [Mizuno 2016]
- T1NXM1; Fragaria vesca [Thill 2013]
- T1NXM4; Fragaria x ananassa [Thill 2013]

Natural substrates and products:
- allele 2 additionally catalyzes the hydroxylation of the 6'-deoxychalcone isoliquiritigenin in position 3, i.e. reaction of chalcone 3-hydroxylase; Dahlia pinnata [Schlangen 2010]
- endogenous flavonoid 3'-hydroxylase competes with recombinantly expressed flavonoid 3',5'-hydroxylase, EC 1.14.13.88, in Chrysanthemum plants for the same substrates in the flavonoid biosynthetic pathway, overview; Chrysanthemum x morifolium [Seo 2007]
- enzyme has a role in the conversion of monohydroxylated to dihydroxylated compounds in the B-ring of flavonoids; Zea mays [Sharma 2012]
- enzyme is involved in the anthocyanin biosynthesis pathway, overview, the pleiotropic T locus and two recessive alleles differentially affect structure and expression of the enzyme; Glycine max [Zabala 2003]
- flavonoid biosynthetic pathway, enzyme regulation, overview; Vitis vinifera [Bogs 2006]
- substrate specificity of F3'H and the F3'5'H, flavonoid 3',5'-hydroxylase, EC 1.14.13.88, evolutionary derived from F3'H, is determined near the N-terminal end and the functional difference between these two enzymes near the C-terminal end, relatively few amino acids exchanges are required for the evolutionary extension of 3'- to 3',5'-hydroxylation activity, overview; Gerbera hybrid cultivar [Seitz 2007]
- the enzyme is involved in biosynthesis of anthocyanin pigments and 3-deoxyanthocyanidin phytoalexins in Sorghum, F3'H1 expression is involved in light-specific anthocyanin accumulation, differential regulation of F3'H genes/alleles responding to different external stimuli, overview; Sorghum bicolor [Shih 2006]
- the enzyme is involved in biosynthesis of anthocyanin pigments and 3-deoxyanthocyanidin phytoalexins in Sorghum, F3'H1 expression is involved in light-specific anthocyanin accumulation, differential regulation of F30H genes/alleles responding to different external stimuli, overview; Sorghum bicolor [Shih 2006]
- the enzyme is involved in biosynthesis of anthocyanin pigments and 3-deoxyanthocyanidin phytoalexins in Sorghum, F3'H2 expression is involved in pathogen-specific 3-deoxyanthocyanidin synthesis, differential regulation of F3'H genes/alleles responding to different external stimuli, overview; Sorghum bicolor [Shih 2006]
- the enzyme is involved in several steps of the flavonoid synthesis pathway and in control of pigmentation in developing soybean, presence of a threshold mRNA level associated with pigmentation during development, overview; Glycine max [Nagamatsu 2009]
- the enzyme is involved in the biosynthesis of anthocyanins responsible for e.g. the colour of flowers; Ipomoea purpurea, Ipomoea nil [Hoshino 2003]
- the enzyme is involved in the biosynthesis of anthocyanins responsible for e.g. the colour of flowers, analysis of flower piment content; Ipomoea tricolor [Hoshino 2003]
- the enzyme is involved in the biosynthetic pathway of delphinidin-based anthocyanins, as well as of the flavonols quercetin and myricetin and procyanidin and prodelphinidin, correlation of enzyme expression pattern and flavonoid composition, flavonoid composition in organs of Vitis vinifera, flavonoid biosynthetic pathways, overview; Vitis vinifera [Jeong 2006]
- the enzyme plays a role in the phenyl-propanoid pathway and the biosynthesis of cyanidin- and delphinidin-based anthocyanin pigments in the socalled red cultivars of grapevine, metabolic profiling and colour variations, overview, the enzyme is responsible for flavonoid accumulation in tissues; Vitis vinifera [Castellarin 2006]
- the hydroxylation pattern of the B-ring of flavonoids is determined by the activity of the flavonoid 3'-hydroxylase and flavonoid 3',5'-hydroxylase, phylogenetic analysis of sequences of both enzymes indicate that F3',5'H is recruited from F3'H before the divergence of angiosperms and gymnosperms, flavonoid biosynthesis pathways, overview; Perilla frutescens, Allium cepa, Arabidopsis thaliana, Gentiana triflora, Glycine max, Ipomoea nil, Pelargonium x hortorum, Petunia x hybrida, Matthiola incana, Torenia hybrid cultivar, Callistephus chinensis, Osteospermum hybrid cultivar, Gerbera hybrid cultivar, Pilosella officinarum [Seitz 2006]
- transcription level of the F3'H genes is not the reason for the different seed colorations found in near-isogenic lines, blackseeded L1 and yellow-seeded L2, of Brassica napus; Brassica napus [Xu 2007]
- apigenin + [reduced NADPH-hemoprotein reductase] + O2 -> luteolin + [oxidized NADPH-hemoprotein reductase] + H2O; Columnea hybrida, Columnea hybrida Heklua, Sinningia cardinalis, Glycine max [Stich 1988, Stich 1987, Nagamatsu 2009]
- dihydrokaempferol + [reduced NADPH-hemoprotein reductase] + O2 -> dihydroquercetin + [oxidized NADPH-hemoprotein reductase] + H2O; Matthiola incana, Vitis vinifera, Brassica napus, Sorghum bicolor, Perilla frutescens, Allium cepa, Arabidopsis thaliana, Gentiana triflora, Glycine max, Ipomoea nil, Pelargonium x hortorum, Petunia x hybrida, Torenia hybrid cultivar, Callistephus chinensis, Osteospermum hybrid cultivar, Gerbera hybrid cultivar, Pilosella officinarum, Malus domestica, Dahlia pinnata [Dangelmayr 1983, Castellarin 2006, Xu 2007, Shih 2006, Seitz 2006, Bogs 2006, Jeong 2006, Seitz 2007, Nagamatsu 2009, Han 2010, Schlangen 2010]
- dihydrokaempferol + [reduced NADPH-hemoprotein reductase] + O2 => dihydroquercetin + [oxidized NADPH-hemoprotein reductase] + H2O; Ipomoea purpurea, Ipomoea nil, Ipomoea tricolor [Hoshino 2003]
- kaempferol + [reduced NADPH-hemoprotein reductase] + O2 -> quercetin + [oxidized NADPH-hemoprotein reductase] + H2O; Glycine max, Malus domestica [Nagamatsu 2009, Han 2010]
- naringenin + [reduced NADPH-hemoprotein reductase] + O2 -> eriodictyol + [oxidized NADPH-hemoprotein reductase] + H2O; Matthiola incana, Sinningia cardinalis, Brassica napus, Sorghum bicolor, Perilla frutescens, Allium cepa, Arabidopsis thaliana, Gentiana triflora, Glycine max, Ipomoea nil, Pelargonium x hortorum, Petunia x hybrida, Torenia hybrid cultivar, Callistephus chinensis, Osteospermum hybrid cultivar, Gerbera hybrid cultivar, Pilosella officinarum, Vitis vinifera, Malus domestica, Dahlia pinnata [Dangelmayr 1983, Stich 1987, Xu 2007, Shih 2006, Seitz 2006, Bogs 2006, Jeong 2006, Han 2010, Schlangen 2010]
- naringenin + [reduced NADPH-hemoprotein reductase] + O2 -> eriodyctiol + [oxidized NADPH-hemoprotein reductase] + H2O; Gerbera hybrid cultivar, Glycine max [Seitz 2007, Nagamatsu 2009]
- naringenin + [reduced NADPH-hemoprotein reductase] + O2 => eriodictyol + [oxidized NADPH-hemoprotein reductase] + H2O; Glycine max, Ipomoea purpurea, Ipomoea nil, Ipomoea tricolor [Zabala 2003, Hoshino 2003]

Substrates and products:
- allele 2 addtionally catalyzes the hydroxylation of the 6'-deoxychalcone isoliquiritigenin in position 3, i.e. reaction of chalcone 3-hydroxylase; Dahlia pinnata [Schlangen 2010]
- not: 4-coumarate, 4-coumaroyl-CoA; Matthiola incana [Forkmann 1980]
- not: prunin; Petroselinum crispum [Hagmann 1983]
- 5-deoxyleucopelargonidin + [reduced NADPH-hemoprotein reductase] + O2 -> 5-deoxyleucocyanidin + [oxidized NADPH-hemoprotein reductase] + H2O; Arabidopsis thaliana, Tagetes erecta [Schwinn 2014]
- apiforol + [reduced NADPH-hemoprotein reductase] + O2 -> luteoforol + [oxidized NADPH-hemoprotein reductase] + H2O; Zea mays [Sharma 2012]
- apigenin + [reduced NADPH-hemoprotein reductase] + O2 -> luteolin + [oxidized NADPH-hemoprotein reductase] + H2O; Zea mays, Petroselinum crispum, Perilla frutescens, Torenia sp., Fragaria x ananassa, Fragaria vesca, Oryza sativa Japonica Group, Arabidopsis thaliana, Tagetes erecta [Larson 1986, Hagmann 1983, Kitada 2001, Ueyama 2002, Thill 2013, Park 2016, Schwinn 2014]
- apigenin + [reduced NADPH-hemoprotein reductase] + O2 -> luteolin + [oxidized NADPH-hemoprotein reductase] + H2O (68% of the activity with dihydrokaempferol); Delphinium semibarbatum [Miyahara 2016]
- apigenin + [reduced NADPH-hemoprotein reductase] + O2 -> luteolin + [oxidized NADPH-hemoprotein reductase] + H2O (the enzyme exhibits a higher preference for apigenin than for other substrates); Oryza sativa Japonica Group [Park 2016]
- dihydrokaempferol + [reduced NADPH-hemoprotein reductase] + O2 -> dihydroquercetin + [oxidized NADPH-hemoprotein reductase] + H2O; Petroselinum crispum, Dianthus caryophyllus, Matthiola incana, Petunia x hybrida, Perilla frutescens, Torenia sp., Citrus sinensis, Fragaria x ananassa, Fragaria vesca, Camellia sinensis, Delphinium semibarbatum, Arabidopsis thaliana, Antirrhinum kelloggii, Tagetes erecta [Hagmann 1983, Spribille 1982, Forkmann 1980, Brugliera 1999, Kitada 2001, Ueyama 2002, Doostdar 1995, Momose 2013, Thill 2013, Zhou 2016, Miyahara 2016, Schoenbohm 2000, Ishiguro 2012, Schwinn 2014]
- dihydrokaempferol + [reduced NADPH-hemoprotein reductase] + O2 -> dihydroquercetin + [oxidized NADPH-hemoprotein reductase] + H2O (no activity); Zea mays [Larson 1986]
- dihydrokaempferol + [reduced NADPH-hemoprotein reductase] + O2 -> dihydroquercetin + [oxidized NADPH-hemoprotein reductase] + H2O (the enzyme has a low preference of dihydrokaempferol); Oryza sativa Japonica Group [Park 2016]
- kaempferol + [reduced NADPH-hemoprotein reductase] + O2 -> quercetin + [oxidized NADPH-hemoprotein reductase] + H2O; Zea mays, Petroselinum crispum, Torenia sp., Citrus sinensis, Fragaria x ananassa, Fragaria vesca, Oryza sativa Japonica Group, Camellia sinensis, Arabidopsis thaliana, Tagetes erecta [Larson 1986, Hagmann 1983, Ueyama 2002, Doostdar 1995, Thill 2013, Park 2016, Zhou 2016, Schwinn 2014]
- kaempferol + [reduced NADPH-hemoprotein reductase] + O2 -> quercetin + [oxidized NADPH-hemoprotein reductase] + H2O (57% of the activity with dihydrokaempferol); Delphinium semibarbatum [Miyahara 2016]
- kaempferol + [reduced NADPH-hemoprotein reductase] + O2 -> quercetin + [oxidized NADPH-hemoprotein reductase] + H2O (the enzyme prefers kaempferol to other substrates); Oryza sativa Japonica Group [Park 2016]
- kaempferol + [reduced NADPH-hemoprotein reductase] + O2 <=> quercetin + [oxidized NADPH-hemoprotein reductase] + H2O; Columnea hybrida [Stich 1988]
- leucopelargonidin + [reduced NADPH-hemoprotein reductase] + O2 -> leucocyanidin + [oxidized NADPH-hemoprotein reductase] + H2O; Fragaria x ananassa, Arabidopsis thaliana, Tagetes erecta [Schwinn 2014]
- naringenin + [reduced NADPH-hemoprotein reductase] + O2 -> eriodictyol + [oxidized NADPH-hemoprotein reductase] + H2O; Zea mays, Petroselinum crispum, Dianthus caryophyllus, Matthiola incana, Petunia x hybrida, Perilla frutescens, Torenia sp., Citrus sinensis, Fragaria x ananassa, Fragaria vesca, Glycine max, Oryza sativa Japonica Group, Arabidopsis thaliana, Gerbera hybrid cultivar, Tagetes erecta [Larson 1986, Hagmann 1983, Spribille 1982, Forkmann 1980, Brugliera 1999, Kitada 2001, Ueyama 2002, Doostdar 1995, Thill 2013, Toda 2012, Park 2016, Schoenbohm 2000, Amor 2010, Schwinn 2014]
- naringenin + [reduced NADPH-hemoprotein reductase] + O2 -> eriodictyol + [oxidized NADPH-hemoprotein reductase] + H2O (56% of the activity with dihydrokaempferol); Delphinium semibarbatum [Miyahara 2016]
- naringenin + [reduced NADPH-hemoprotein reductase] + O2 -> eriodictyol + [oxidized NADPH-hemoprotein reductase] + H2O (optimal substrate); Camellia sinensis [Zhou 2016]
- naringenin + [reduced NADPH-hemoprotein reductase] + O2 -> eriodyctiol + [oxidized NADPH-hemoprotein reductase] + H2O (preferred substrate of the wild-type enzyme); Gerbera hybrid cultivar [Seitz 2007]

Cofactors:
- cytochrome (a cytochrome P450 enzyme); Gerbera hybrid cultivar [Seitz 2007]
- cytochrome P450; Petunia x hybrida, Citrus sinensis [Brugliera 1999, Doostdar 1995]
- cytochrome P450 (0.21 nmol per mg of protein); Zea mays [Larson 1986]
- cytochrome P450 (cytochrome P-450-dependent enzyme); Petroselinum crispum [Hagmann 1983]

Metals and ions:
- Fe2+ (a cytochrome P450 enzyme); Gerbera hybrid cultivar [Seitz 2007]

Activators (+):
- light-activated expression of F3'H1; Sorghum bicolor [Shih 2006]
- pathogen-induced expression of F3'H2; Sorghum bicolor [Shih 2006]
- transcriptional induction of the enzyme is temporally coordinated with the beginning of anthocyanin biosynthesis, the expression being 2fold higher in red berries versus green berries; Vitis vinifera [Castellarin 2006]
- N-ethylmaleimide (1 mM: activation); Petroselinum crispum [Hagmann 1983]

Inhibitors (-):
- alpha,alpha'-dipyridyl (partial); Zea mays [Larson 1986]
- CO (inhibition reduced by irradiation with 450 nm light during incubation); Zea mays, Citrus sinensis [Larson 1986, Doostdar 1995]
- CO (partial); Petroselinum crispum [Hagmann 1983]
- cytochrome c; Zea mays, Petroselinum crispum, Citrus sinensis [Larson 1986, Hagmann 1983, Doostdar 1995]
- diethyldicarbonate; Sinningia cardinalis, Matthiola incana [Stich 1987, Forkmann 1980]
- diethyldicarbonate (partial); Petroselinum crispum [Hagmann 1983]
- EDTA; Matthiola incana [Forkmann 1980]
- EDTA (partial); Petroselinum crispum [Hagmann 1983]
- FeCl3; Zea mays [Larson 1986]
- KCN; Matthiola incana [Forkmann 1980]
- KCN (partial); Sinningia cardinalis, Petroselinum crispum [Stich 1987, Hagmann 1983]
- ketoconazole; Citrus sinensis [Doostdar 1995]
- ketoconazole (cytochrome P450 inhibitor); Sinningia cardinalis [Stich 1987]
- N-ethylmaleimide; Zea mays [Larson 1986]
- N-ethylmaleimide (1 mM: activation); Petroselinum crispum [Hagmann 1983]
- N-ethylmaleimide (2 mM: partial inhibition); Sinningia cardinalis [Stich 1987]
- NADP+; Zea mays, Petroselinum crispum [Larson 1986, Hagmann 1983]
- NaN3; Zea mays [Larson 1986]
- NaN3 (partial); Petroselinum crispum [Hagmann 1983]
- p-chloromercuribenzoate; Petroselinum crispum [Hagmann 1983]
- p-chloromercuribenzoate (partial); Sinningia cardinalis, Zea mays, Matthiola incana [Stich 1987, Larson 1986, Forkmann 1980]
- Tetcyclacis; Sinningia cardinalis [Stich 1987]

References:
[Dangelmayr 1983] Dangelmayr, B.; Stotz, G.; Spribille, R.; Forkmann, G. Relationship between flower development, anthocyanin accumulation and activity of enzymes involved in flavonoid biosynthesis in Matthiola incana R.Br. (1983), Z. Naturforsch. C, 38, 551-555.
[Stich 1988] Stich, K.; Forkmann, G. Studies on columnidin biosynthesis with flower extracts from Columnea hybrida (1988), Z. Naturforsch. C, 43, 311-314.
[Stich 1987] Stich, K.; Forkmann, G. Enzymatic synthesis of 4'- and 3',4'-hydroxylated flavanones and flavones with flower extracts of Sinningia cardinalis (1987), Z. Naturforsch. C, 42, 1193-1199.
[Forkmann 1981] Forkmann, G.; Stotz, G. Genetic control of flavanone 3-hydroxylase activity and flavonoid 3'-hydroxylase activity in Antirrhinum majus (Snapdragon) (1981), Z. Naturforsch. C, 36, 411-416.
[Larson 1986] Larson, R.L.; Bussard, J.B. Microsomal flavonoid 3'-monooxygenase from maize seedlings (1986), Plant Physiol., 80, 483-486.
[Stotz 1984] Stotz, G.; Spribille, R.; Forkmann, G. Flavonoid biosynthesis in flowers of Verbena hybrida (1984), J. Plant Physiol., 116, 173-183.
[Hagmann 1983] Hagmann, M.L.; Heller, W.; Grisebach, H. Induction and characterization of a microsomal flavonoid 3-hydroxylase from parsley cell cultures (1983), Eur. J. Biochem., 134, 547-554.
[Spribille 1982] Spribille, R.; Forkmann, G. Chalcone synthesis and hydroxylation of flavonoids in 3'-position with enzyme preparations from flowers of Dianthus caryophyllus L. (carnation) (1982), Planta, 155, 176-182.
[Forkmann 1980] Forkmann, G.; Heller, W.; Grisebach, H. Anthocyanin biosynthesis in flowers of Matthiola incana flavanone 3- and flavonoid 3'-hydroxylases (1980), Z. Naturforsch. C, 35, 691-695.
[Brugliera 1999] Brugliera, F.; Barri-Rewell, G.; Holton, T.A.; Mason, J.G. Isolation and characterization of a flavonoid 3'-hydroxylase cDNA clone corresponding to the Ht1 locus of petunia hybrida (1999), Plant J., 19, 441-451.
[Kitada 2001] Kitada, C.; Gong, Z.; Tanaka, Y.; Yamazaki, M.; Saito, K. Differential expression of two cytochrome P450s involved in the biosynthesis of flavones and anthocyanins in chemo-varietal forms of Perilla frutescens (2001), Plant Cell Physiol., 42, 1338-1344.
[Ueyama 2002] Ueyama, Y.; Suzuki, K.i.; Fukuchi-Mizutani, M.; Fukui, Y.; Miyazaki, K.; Ohkawa, H.; Kusumi, T.; Tanaka, Y. Molecular and biochemical characterization of torenia flavonoid 3'-hydroxylase and flavone synthase II and modification of flower color by modulating the expression of these genes (2002), Plant Sci., 163, 253-263.
[Doostdar 1995] Doostdar, H.; Shapiro, J.P.; Niedz, R.; Burke, M.D.; McCollum, T.G.; McDonald, R.E.; Mayer, R.T. A cytochrome P450 mediated naringenin 3'-hydroxylase from sweet orange cell cultures (1995), Plant Cell Physiol., 36, 69-77.
[Zabala 2003] Zabala, G.; Vodkin, L. Cloning of the pleiotropic T locus in soybean and two recessive alleles that differentially affect structure and expression of the encoded flavonoid 3' hydroxylase (2003), Genetics, 163, 295-309.
[Hoshino 2003] Hoshino, A.; Morita, Y.; Choi, J.D.; Saito, N.; Toki, K.; Tanaka, Y.; Iida, S. Spontaneous mutations of the flavonoid 3'-hydroxylase gene conferring reddish flowers in the three morning glory species (2003), Plant Cell Physiol., 44, 990-1001.
[Castellarin 2006] Castellarin, S.D.; Di Gaspero, G.; Marconi, R.; Nonis, A.; Peterlunger, E.; Paillard, S.; Adam-Blondon, A.F.; Testolin, R. Colour variation in red grapevines (Vitis vinifera L.): genomic organisation, expression of flavonoid 3-hydroxylase, flavonoid 3,5-hydroxylase genes and related metabolite profiling of red cyanidin-/blue delphinidin-based anthocyanins in berry skin (2006), BMC Genomics, 7, 12.
[Toda 2005] Toda, K.; Akasaka, M.; Dubouzet, E.G.; Kawasaki, S.; Takahashi, R. Structure of flavonoid 3'-hydroxylase gene for pubescence color in soybean (2005), Crop Sci., 45, 2212-2217.
[Xu 2007] Xu, B.B.; Li, J.N.; Zhang, X.K.; Wang, R.; Xie, L.L.; Chai, Y.R. Cloning and molecular characterization of a functional flavonoid 3'-hydroxylase gene from Brassica napus (2007), J. Plant Physiol., 164, 350-363.
[Shih 2006] Shih, C.H.; Chu, I.K.; Yip, W.K.; Lo, C. Differential expression of two flavonoid 3'-hydroxylase cDNAs involved in biosynthesis of anthocyanin pigments and 3-deoxyanthocyanidin phytoalexins in Sorghum (2006), Plant Cell Physiol., 47, 1412-1419.
[Seitz 2006] Seitz, C.; Eder, C.; Deiml, B.; Kellner, S.; Martens, S.; Forkmann, G. Cloning, functional identification and sequence analysis of flavonoid 3'-hydroxylase and flavonoid 3',5'-hydroxylase cDNAs reveals independent evolution of flavonoid 3,5-hydroxylase in the Asteraceae family (2006), Plant Mol. Biol., 61, 365-381.
[Bogs 2006] Bogs, J.; Ebadi, A.; McDavid, D.; Robinson, S.P. Identification of the flavonoid hydroxylases from grapevine and their regulation during fruit development (2006), Plant Physiol., 140, 279-291.
[Jeong 2006] Jeong, S.T.; Goto-Yamamoto, N.; Hashizume, K.; Esaka, M. Expression of the flavonoid 3'-hydroxylase and flavonoid 3',5'-hydroxylase genes and flavonoid composition in grape (Vitis vinifera) (2006), Plant Sci., 170, 61-69.
[Seitz 2007] Seitz, C.; Ameres, S.; Forkmann, G. Identification of the molecular basis for the functional difference between flavonoid 3'-hydroxylase and flavonoid 3',5'-hydroxylase (2007), FEBS Lett., 581, 3429-3434.
[Seo 2007] Seo, J.; Kim, S.W.; Kim, J.; Cha, H.W.; Liu, J.R. Co-expression of flavonoid 3',5'-hydroxylase and flavonoid 3'-hydroxylase accelerates decolorization in transgenic Chrysanthemum petals (2007), J. Plant Biol., 50, 626-631.
[Nagamatsu 2009] Nagamatsu, A.; Masuta, C.; Matsuura, H.; Kitamura, K.; Abe, J.; Kanazawa, A. Down-regulation of flavonoid 3'-hydroxylase gene expression by virus-induced gene silencing in soybean reveals the presence of a threshold mRNA level associated with pigmentation in pubescence (2009), J. Plant Physiol., 166, 32-39.
[Nakatsuka 2008] Nakatsuka, A.; Mizuta, D.; Kii, Y.; Miyajima, I.; Kobayashi, N. Isolation and expression analysis of flavonoid biosynthesis genes in evergreen azalea (2008), Sci. Hortic., 118, 314-320.
[Falginella 2010] Falginella, L.; Castellarin, S.D.; Testolin, R.; Gambetta, G.A.; Morgante, M.; Di Gaspero, G. Expansion and subfunctionalisation of flavonoid 3',5'-hydroxylases in the grapevine lineage (2010), BMC Genomics, 11, 562.
[Han 2010] Han, Y.; Vimolmangkang, S.; Soria-Guerra, R.E.; Rosales-Mendoza, S.; Zheng, D.; Lygin, A.V.; Korban, S.S. Ectopic expression of apple F3'H genes contributes to anthocyanin accumulation in the Arabidopsis tt7 mutant grown under nitrogen stress (2010), Plant Physiol., 153, 806-820.
[Sharma 2012] Sharma, M.; Chai, C.; Morohashi, K.; Grotewold, E.; Snook, M.; Chopra, S. Expression of flavonoid 3-hydroxylase is controlled by P1, the regulator of 3-deoxyflavonoid biosynthesis in maize (2012), BMC Plant Biol., 12, 196.
[Zhou 2012] Zhou, W.; Gong, Y.; Lu, X.; Huang, C.; Gao, F. Molecular cloning and characterization of a flavonoid 3-hydroxylase gene from purple-fleshed sweet potato (Ipomoea batatas) (2012), Mol. Biol. Rep., 39, 295-302.
[Momose 2013] Momose, M.; Nakayama, M.; Itoh, Y.; Umemoto, N.; Toguri, T.; Ozeki, Y. An active hAT transposable element causing bud mutation of carnation by insertion into the flavonoid 3-hydroxylase gene (2013), Mol. Genet. Genomics, 288, 175-184.
[Thill 2013] Thill, J.; Miosic, S.; Gotame, T.P.; Mikulic-Petkovsek, M.; Gosch, C.; Veberic, R.; Preuss, A.; Schwab, W.; Stampar, F.; Stich, K.; Halbwirth, H. Differential expression of flavonoid 3-hydroxylase during fruit development establishes the different B-ring hydroxylation patterns of flavonoids in Fragaria x ananassa and Fragaria vesca (2013), Plant Physiol. Biochem., 72, 72-78.
[Toda 2012] Toda, K.; Kuroiwa, H.; Senthil, K.; Shimada, N.; Aoki, T.; Ayabe, S.; Shimada, S.; Sakuta, M.; Miyazaki, Y.; Takahashi, R. The soybean F3H protein is localized to the tonoplast in the seed coat hilum (2012), Planta, 236, 79-89.
[De Palma 2014] De Palma, M.; Fratianni, F.; Nazzaro, F.; Tucci, M. Isolation and functional characterization of a novel gene coding for flavonoid 3'-hydroxylase from globe artichoke (2014), Biol. Plant., 58, 445-455 .
[Mizuno 2014] Mizuno, H.; Yazawa, T.; Kasuga, S.; Sawada, Y.; Ogata, J.; Ando, T.; Kanamori, H.; Yonemaru, J.; Wu, J.; Hirai, M.Y.; Matsumoto, T.; Kawahigashi, H. Expression level of a flavonoid 3-hydroxylase gene determines pathogen-induced color variation in sorghum (2014), BMC Res. Notes, 7, 761 .
[Mizuno 2016] Mizuno, H.; Yazawa, T.; Kasuga, S.; Sawada, Y.; Kanamori, H.; Ogo, Y.; Hirai, M.Y.; Matsumoto, T.; Kawahigashi, H. Expression of flavone synthase II and flavonoid 3-hydroxylase is associated with color Variation in tan-colored injured leaves of Sorghum (2016), Front. Plant Sci., 7, 1718 .
[Park 2016] Park, S.; Choi, M.J.; Lee, J.Y.; Kim, J.K.; Ha, S.H.; Lim, S.H. Molecular and biochemical analysis of two rice flavonoid 3-hydroxylase to evaluate their roles in flavonoid biosynthesis in rice grain (2016), Int. J. Mol. Sci., 17, 1549 .
[Zhou 2016] Zhou, T.S.; Zhou, R.; Yu, Y.B.; Xiao, Y.; Li, D.H.; Xiao, B.; Yu, O.; Yang, Y.J. Cloning and characterization of a flavonoid 3-hydroxylase gene from tea plant (Camellia sinensis) (2016), Int. J. Mol. Sci., 17, 261 .
[Miyahara 2016] Miyahara, T.; Hamada, A.; Okamoto, M.; Hirose, Y.; Sakaguchi, K.; Hatano, S.; Ozeki, Y. Identification of flavonoid 3'-hydroxylase in the yellow flower of Delphinium zalil (2016), J. Plant Physiol., 202, 92-96 .
[Li 2014] Li, Q.; Wang, J.; Sun, H.Y.; Shang, X. Flower color patterning in pansy (Viola x wittrockiana Gams.) is caused by the differential expression of three genes from the anthocyanin pathway in acyanic and cyanic flower areas (2014), Plant Physiol. Biochem., 84, 134-141 .
[Schlangen 2010] Schlangen, K.; Miosic, S.; Halbwirth, H. Allelic variants from Dahlia variabilis encode with functional differences in chalcone 3-hydroxylase activity (2010), Arch. Biochem. Biophys., 494, 40-45 .
[Schoenbohm 2000] Schoenbohm, C.; Martens, S.; Eder, C.; Forkmann, G.; Weisshaar, B. Identification of the Arabidopsis thaliana flavonoid 3-hydroxylase gene and functional expression of the encoded P450 enzyme (2000), Biol. Chem., 381, 749-753 .
[Huang 2012] Huang, W.; Sun, W.; Wang, Y. Isolation and molecular characterisation of flavonoid 3-hydroxylase and flavonoid 3, 5-hydroxylase genes from a traditional Chinese medicinal plant, Epimedium sagittatum (2012), Gene, 497, 125-130 .
[Ishiguro 2012] Ishiguro, K.; Taniguchi, M.; Tanaka, Y. Functional analysis of Antirrhinum kelloggii flavonoid 3-hydroxylase and flavonoid 3,5-hydroxylase genes; critical role in flower color and evolution in the genus Antirrhinum (2012), J. Plant Res., 125, 451-456 .
[Amor 2010] Amor, I.L.; Hehn, A.; Guedone, E.; Ghedira, K.; Engasser, J.M.; Chekir-Ghedrira, L.; Ghoul, M. Biotransformation of naringenin to eriodictyol by Saccharomyces cerevisiea functionally expressing flavonoid 3 hydroxylase (2010), Nat. Prod. Commun., 5, 1893-1898 .
[Schwinn 2014] Schwinn, K.; Miosic, S.; Davies, K.; Thill, J.; Gotame, T.P.; Stich, K.; Halbwirth, H. The B-ring hydroxylation pattern of anthocyanins can be determined through activity of the flavonoid 3-hydroxylase on leucoanthocyanidins (2014), Planta, 240, 1003-1010 .
[Fukushima 2015] Fukushima, A.; Nakamura, M.; Suzuki, H.; Saito, K.; Yamazaki, M. High-throughput sequencing and de novo assembly of red and green forms of the Perilla frutescens var. crispa transcriptome (2015), PLoS ONE, 10, e0129154 .